LINC01508 (Homo sapiens): relations recorded in Comparative Toxicogenomics Database

LINC01508 is affected by 17beta-estradiol [PMID 31614463]; aflatoxin B1 [PMID 30157460]; aristolochic acid A [PMID 33212167]; benzo[a]pyrene [PMID 30157460]; cadmium dichloride [PMID 26472689]; propofol [PMID 35238236]; sodium arsenite [PMID 29301061].